Organism: Saccharomyces cerevisiae S288C
Source: YHTP2008, clusters from affinity purification and mass spectrometry

Subunits:
UBA3
ULA1

Related known complex: Ula1p-Uba3p complex

Complex: High-throughput cluster 312